Relations of Homo sapiens TMEM229B in Comparative Toxicogenomics Database, through Pathway Commons
Gene-to-gene relations here were derived automatically, often by joining two papers through a shared chemical. They need not mean that one gene acts on the other.

TMEM229B has its expression controlled by EGF [PMID 24758408]; TGFB1 [PMID 30165855].
TMEM229B is affected by 17beta-estradiol [PMID 24758408, 30165855, 31614463]; N(alpha)-methyl-L-tryptophan [PMID 31054353]; all-trans-retinoic acid [PMID 20530235, 33167477]; benzo[a]pyrene [PMID 27901495]; cadmium atom [PMID 24376830]; doxorubicin [PMID 30031762]; lead(0) [PMID 28903495]; nickel atom [PMID 23195993, 24768652]; ozone [PMID 35430440]; paracetamol [PMID 29067470, 33387578]; pentanal [PMID 26079696]; propanal [PMID 26079696]; sunitinib [PMID 31533062]; triclosan [PMID 29596926, 30510588].